MFN1: innate immunity interactions
Curated in InnateDB. Organism: Homo sapiens.

Complex of 3 interactors (physical association). anti tag coimmunoprecipitation, epithelial cell, embryonic kidney cell line, PMID 20019757
MAVS interacts with MFN1 (physical association). anti tag coimmunoprecipitation, epithelial cell, embryonic kidney cell line, PMID 20019757; coimmunoprecipitation, epithelial cell, embryonic kidney cell line, PMID 20019757; anti tag coimmunoprecipitation, epithelial cell, cervical cancer cell line, PMID 20661427; affinity chromatography technology, PMID 20661427; anti bait coimmunoprecipitation, PMID 20019757